FLT1 (Homo sapiens): relations recorded in INOH
The pairs below are inferred automatically from reactions and complexes. Any citations are for those, not for the pair itself. Where INOH names a whole class, such as kinases, every member is listed, tested or not.

FLT1 changes the state of AKT1 [PMID 13678960, 15996891, 16303314]; AKT2 [PMID 13678960, 15996891, 16303314]; AKT3 [PMID 13678960, 15996891, 16303314].
FLT1 controls phosphorylation of AKT1 [PMID 15996891, 16303314]; AKT2 [PMID 15996891, 16303314]; AKT3 [PMID 15996891, 16303314].